arsenite to oxygen electron transfer

Source: MetaCyc pathway diagram

Processes:
1. 8 H+ + 4 a reduced c-type cytochrome [extracellular region] + O2 => 2 H2O + 4 H+ [extracellular region] + 4 an oxidized c-type cytochrome [extracellular region]
   catalysed by: cytochrome-c oxidase (complex IV subunit 6a, complex IV subunit 5b, complex IV subunit 1, complex IV subunit 2, complex IV subunit 3, complex IV subunit 5c); cytochrome c oxidase (cytochrome c oxidase chain Va, cytochrome c oxidase subunit VII, cytochrome c oxidase chain VIII, cytochrome c oxidase subunit VI, cytochrome c oxidase subunit I, cytochrome c oxidase subunit III, cytochrome c oxidase subunit VIb, cytochrome c oxidase subunit II, cytochrome c oxidase subunit VIIa, cytochrome c oxidase subunit VIa, cytochrome c oxidase subunit IV)
2. 2 a reduced c-type cytochrome [outer membrane-bounded periplasmic space] + 3 H+ + arsenate => arsenite + H2O + 2 an oxidized c-type cytochrome [outer membrane-bounded periplasmic space]

Identifier: PWY-4521
